Pilocarpine
KEGG drug group DG00992

[Class]
* Neuropsychiatric agent
* DG01490  Muscarinic cholinergic receptor agonist
* DG01719  Parasympathomimetic agent
* Ophthalmic agent
* DG03201  Intraocular pressure lowering agent
* Metabolizing enzyme substrate
* DG01638  CYP2A6 substrate

[Members]
* D00525  Pilocarpine (JAN/USP)
* D02200  Pilocarpine hydrochloride (JP18/USP)  <JP/US>
* D05478  Pilocarpine nitrate (USP)
* D08376  Pilocarpine borate

[Comment]
* ATC code: N07AX01 S01EB01
